Reaction: H2O + N-[(R)-3-Hydroxybutyryl]-L-glutamyl-L-leucyl-D-leucyl-L-valyl-2,3-diaminopropionyl-D-leucyl-L-leucyl-N-acetylcysteamine thioester <-> N-Acetylcysteamine + N-[(R)-3-Hydroxybutyryl]-L-glutamyl-L-leucyl-D-leucyl-L-valyl-2,3-diaminopropionyl-D-leucyl-L-leucine (SABIO-RK)

Bacillus subtilis: Thiolester hydrolases (EC 3.1.2), srfAD (Q08788). Source: Characterization of the surfactin synthetase C-terminal thioesterase domain as a cyclic depsipeptide synthase (PMID 12416979).
  N-[(R)-3-Hydroxybutyryl]-L-glutamyl-L-leucyl-D-leucyl-L-valyl-2,3-diaminopropionyl-D-leucyl-L-leucyl-N-acetylcysteamine thioester + H2O => N-Acetylcysteamine + N-[(R)-3-Hydroxybutyryl]-L-glutamyl-L-leucyl-D-leucyl-L-valyl-2,3-diaminopropionyl-D-leucyl-L-leucine